Organism: Xenopus laevis
EC: 2.8.1.8

## Function
Catalyzes the radical-mediated insertion of two sulfur atoms into the C-6 and C-8 positions of the octanoyl moiety bound to the lipoyl domains of lipoate-dependent enzymes, thereby converting the octanoylated domains into lipoylated derivatives.

## Reactions catalysed
Octanoyl-[acyl-carrier protein]  + 2 S-Adenosylmethionine + 2 Sulfur Donor => Lipoyl-ACP + 2 L-Methionine + 2 5'-Deoxyadenosine
Protein N6-(octanoyl)lysine + 2 Sulfur Donor + 2 S-Adenosylmethionine => Protein N6-(lipoyl)lysine + 2 L-Methionine + 2 5'-Deoxyadenosine

Enzyme or complex: Lipoyl synthase (Lipoyl synthase, mitochondrial, lias, UniProt Q6GQ48)